Pathway figure: Model depicting ciliary cargo trafficking pathways
Paper: The roles of evolutionarily conserved functional modules in cilia-related trafficking. Ching-Hwa Sung, et al. Nat Cell Biol. ;15(12):1387-1397. PMC4016715, F3
Candidate Homo sapiens genes, from OCR of the figure and alias matching: NPHP3, ARL3, RP2, ARL6, IFT20, UNC119, PCM1, CEP290, BBS4, ARF4, RPGR

Caption: Model depicting ciliary cargo trafficking pathways. Cilium-bound, membrane-associated proteins are initially sorted at the trans-Golgi network (TGN) before being delivered to the subapical (pericentriolar) region. There is evidence for at least four possible transport pathways. Pathway A involves direct targeting to the periciliary membrane. At the TGN, Arf4 regulates the budding of vesicles containing membrane-associated ciliary proteins, and Tctex-1 (Dynlt1) binds to a ciliary targeting sequence on the cytoplasmic domains of a cargo protein (for example, rhodopsin) to promote dynein motor coupling (1). Additional regulatory components, including Rab8, Rab11, Asap1 and FIP3 (not shown), and at least one IFT protein (IFT20), may also ride on the pericentriolarly directed transport vesicles (2). Centriolar satellites associated with the basal body (3) may act as a way station for ciliary trafficking components (for example, BBS4) and ciliary proteins (transition-zone-associated RPGR and Cep290, which are required for Rab8 trafficking to cilia). The recycling endosome (4), which is important for basal body migration and early ciliogenesis, may represent an intermediary trafficking step in pathway B. Some ciliary-bound proteins may use a third route (pathway C) and be delivered to the apical plasma membrane before lateral movement into the periciliary membrane area (5). The switch from vesicular trafficking to intraflagellar trafficking may involve direct interactions between IFT54 (also known as MIP-T3, Elipsa and DYF-11) and IFT20 (both part of IFT sub-complex B), as well as the Rab8-binding protein Rabaptin5 (6, inset). IFT-associated cargoes are then moved into the cilium by anterograde transport (7). Finally, a fourth potentially discrete mechanism (pathway D) employing Unc119, Arl3 and RP2 ensures the trafficking of myristoylated cargo (for example, Nphp3 and G proteins) into the cilium (8).
